MNXR123024: 5beta-cholestane-3alpha,7alpha-diol 3-dehydrogenase

Reaction: NAD(P) + 5beta-cholestane-3alpha,7alpha-diol = NAD(P)H + 7alpha-hydroxy-5beta-cholestan-3-one
Not balanced or not checked.
Compounds:
- NAD(P) (MNXM137; metacycM:NAD-P-OR-NOP), C21H25N7O14P2*, charge -1, SMILES [*]O[C@@H]1[C@H](O)[C@@H](COP(=O)([O-])OP(=O)([O-])OC[C@H]2O[C@@H]([N+]3=CC=CC(C(N)=O)=C3)[C@H](O)[C@@H]2O)O[C@H]1N1C=NC2=C(N)N=CN=C21
- 5beta-cholestane-3alpha,7alpha-diol (MNXM730484; chebi:28047), C27H48O2, charge 0, SMILES CC(C)CCC[C@@H](C)[C@H]1CC[C@H]2[C@@H]3[C@H](O)C[C@@H]4C[C@H](O)CC[C@]4(C)[C@H]3CC[C@]12C
- NAD(P)H (MNXM162231; metacycM:NADH-P-OR-NOP), C21H26N7O14P2*, charge -2, SMILES [*]O[C@@H]1[C@H](O)[C@@H](COP(=O)([O-])OP(=O)([O-])OC[C@H]2O[C@@H](N3C=CCC(C(N)=O)=C3)[C@H](O)[C@@H]2O)O[C@H]1N1C=NC2=C1N=CN=C2N
- 7alpha-hydroxy-5beta-cholestan-3-one (MNXM728193; chebi:2290), C27H46O2, charge 0, SMILES CC(C)CCC[C@@H](C)[C@H]1CC[C@H]2[C@@H]3[C@H](O)C[C@@H]4CC(=O)CC[C@]4(C)[C@H]3CC[C@]12C
EC numbers: 1.1.1.213 (3alpha-hydroxysteroid dehydrogenase (Re-specific))

The same reaction in each source database:
- MetaCyc RXN-9841 (5beta-cholestane-3alpha,7alpha-diol 3-dehydrogenase): 5beta-cholestane-3alpha,7alpha-diol + NAD(P)+ <= 7alpha-hydroxy-5beta-cholestan-3-one + NAD(P)H + H+
- ModelSEED rxn25879 (RXN-9841.c; 5beta-cholestane-3alpha,7alpha-diol 3-dehydrogenase): H+ + 7alpha-Hydroxy-5beta-cholestan-3-one + NADH-P-OR-NOP = 5beta-Cholestane-3alpha,7alpha-diol + NAD-P-OR-NOP
